MNXR146095: Protochlorophyllide oxidoreductase

Reaction: NADP(+) (MNXM5) + Chlorophyllide a (MNXM735405) = NADPH (MNXM738702) + Protochlorophyllide (MNXM738918)
Not balanced or not checked.
EC numbers: 1.3.1.33 (protochlorophyllide reductase)

The same reaction in each source database:
- BiGG POR_1 (Protochlorophyllide oxidoreductase): Nicotinamide adenine dinucleotide phosphate + Chlorophyllide a = H+ + Nicotinamide adenine dinucleotide phosphate - reduced + Protochlorophyllide
